Pathway figure: APOEE4 disrupts microglial lipid metabolism, linking it to inflammation and phagocytic deficits
Paper: The APOE–Microglia Axis in Alzheimer’s Disease: Functional Divergence and Therapeutic Perspectives—A Narrative Review. Aiwei Liu, et al. Brain Sci. 2025 Jul;15(7). PMC12293602, F4
Possible Homo sapiens genes, matched automatically to the figure's text: NFKB1, TNF, IL1A, IL1B, IL6, LDLR, APOE, ACSL1

Caption: APOEε4 disrupts microglial lipid metabolism, linking it to inflammation and phagocytic deficits. APOEε4 disrupts microglial lipid metabolism by increasing ACSL1-mediated triglyceride synthesis while simultaneously promoting cholesterol uptake and biosynthesis but suppressing cholesterol degradation and efflux, ultimately leading to intracellular cholesterol accumulation and lipid droplets (LDs) formation. The resulting lipid-laden microglia exhibit elevated ROS production, which induces neuronal lipid release, thereby further exacerbating microglial LDs accumulation, establishing a vicious cycle. Moreover, LDs accumulation promotes NF-κB pathway activation with consequent pro-inflammatory cytokine release, whereas cholesterol accumulation impairs lysosomal function and compromises Aβ clearance. These pathological changes collectively drive sustained neuroinflammation, Aβ plaque deposition, and, ultimately, neuronal degeneration and death
